SNT309 (SGD:S000006305)
GO-CAM causal activity model. Organism: Saccharomyces cerevisiae S288C.

Annotated activities:
- SNT309 acts in mRNA splicing, via spliceosome [mutant phenotype: PMID 9528791]
Other statements:
- SNT309 (contributes to first spliceosomal transesterification activity) [curator inference: PMID 9528791]
- SNT309 (part of Prp19 complex) [direct assay: PMID 9528791]
- SNT309 (part of U2-type catalytic step 1 spliceosome) [direct assay: PMID 9528791]